Cellular regulation of Sphingosine-1-Phosphate (S1P) and Prohibitin
Transcriptome analysis of a cnidarian – dinoflagellate mutualism reveals complex modulation of host gene expression. Mauricio Rodriguez-Lanetty, et al. BMC Genomics. 2006;7:23-23. PMC1408080, F5

Cellular regulation of Sphingosine-1-Phosphate (S1P) and Prohibitin. A. Sphingosine (Sph) – S1P rheostat; showing the two enzymes that control it, sphingosine kinase and S1P phosphatase (SPPase); and regulation pathways of S1P and prohibitin in vertebrate cells. B. Model of S1P and prohibitin roles in cnidarian – algal symbiosis: (1) SPPase is down regulated by an unknown algal-induced mechanism, causing an increase of the levels of S1P over sphingosine; (2) the lower levels of sphingosine produce a suppression of sphingolipid-induced apoptosis; (3) higher levels of S1P enhance the activation of NF-κB, which inhibits apoptosis and increases cell survival; (4) S1P activates the ERK/MAPK pathway, which causes an expedition of G1/S cell cycle that results in cell proliferation; (5) Prohibitin is down-regulated by an unknown algal-induced mechanism, causing a suppression of apoptosis and a release of the blockage of E2F transcription factors. The latter enhances the expedition of G1/S cell cycle resulting in cell proliferation.

Possible Homo sapiens genes, matched automatically to the figure's text: GNAZ, E2F1, E2F3, GNAT2, GNAI2, MAPK12, GNAI1, NFKB1, GNAT3, E2F2, GNAL, E2F7, MAPK11, E2F4, E2F5, GNAS, GNAT1, MAPK9, MAPK13, MAPK3, MAPK8, GNAI3, E2F6, E2F8, MAPK1, MAPK14, GNAO1, MAPK10
